SPT6 (SGD:S000003348)
GO-CAM causal activity model. Organism: Saccharomyces cerevisiae S288C.

Annotated activities:
- SPT6 has histone binding [PMID 8633238]
- SPT6 acts in negative regulation of transcription by RNA polymerase II [PMID 16455495]
- SPT6 acts in nucleosome organization [PMID 21098123]
- SPT6 acts in transcription by RNA polymerase II (part of G1/S transition of mitotic cell cycle) [PMID 20502685]
- SPT6 acts in transcription by RNA polymerase II (happens during cellular response to glucose stimulus) [PMID 6392016]
- SPT6 acts in regulation of mRNA 3'-end processing [PMID 15531585]
- SPT6 acts in poly(A)+ mRNA export from nucleus [PMID 19034519]
- SPT6 acts in transcription by RNA polymerase II (part of cellular response to stress) [PMID 19620280]
- SPT6 acts in positive regulation of transcription elongation by RNA polymerase II [PMID 22308335]
- SPT6 acts in transcription by RNA polymerase II [PMID 18086892]
- SPT6 acts in nucleosome assembly [PMID 8633238]
- SPT6 acts in chromatin remodeling [PMID 8633238]
- SPT6 acts in transcription antitermination [PMID 15531585]
- SPT6 has nucleosome binding [PMID 21094070]
- SPT6 has transcription antitermination factor activity, DNA binding [PMID 15531585]
Other statements:
- SPT6 (located in euchromatin) [PMID 15531585]
- SPT6 (located in mitochondrion) [PMID 16823961]
- SPT6 (located in nucleus) [PMID 2201908]